Pvf3
Organism: Drosophila melanogaster

Receptors in cell-cell communication lists:
Pvr: listed by FlyPhoneDB, FlyPhoneDB2; PVR RTK signaling pathway; high rank; annotation